CNN3: innate immunity interactions
Curated in InnateDB. Organism: Homo sapiens.

EMD physically interacts with CNN3 (physical interaction). affinity chromatography technology, epithelial cell, cervical cancer cell line, PMID 17620012